O1a-O2a:*-C1y:C2b-C2b
KEGG reaction class RC02398 (atom-type changes at the reaction centre, the different atoms and the matched atoms)

Substrate-product pairs:
- Strigolactone ABC-rings / 5-Deoxystrigol

Reactions:
- Strigolactone ABC-rings <=> 5-Deoxystrigol (R08989)

Pathways:
- Carotenoid biosynthesis (rn00906)
- Biosynthesis of secondary metabolites (rn01110)
